Automatic matches of the figure's words to Homo sapiens gene names (unchecked): COL6A1, COL6A2, COL6A3, COL6A5, COL6A6, COL7A1, COL8A1, COL8A2, COL9A1, COL9A2, COL9A3, COL10A1, COL11A1, COL11A2, COL12A1, COL13A1, COL14A1, COL15A1, COL16A1, COL17A1, COL18A1, COL19A1, COL20A1, COL21A1, COL22A1, COL23A1, COL24A1, COL25A1, COL26A1, COL27A1, COL28A1, COL1A1, COL1A2, COL4A1, COL4A2, COL4A3, COL4A4, COL4A5, COL4A6, COL5A1, COL5A2, COL5A3, MMP1, MMP2, MMP3, MMP7, MMP8, MMP9, MMP10, MMP11, MMP12, MMP13, MMP14, MMP15, MMP16, MMP17, MMP19, MMP20, MMP21, MMP23B, MMP24, MMP25, MMP26, MMP27, MMP28, TGFB1, TGFB2, TGFB3, SDC1, PTK2, RHO, RHOD, RHOA, RHOB, RHOC, ROCK1, ROCK2, MYH14, MYO6, MYO10, MYO16, MYO19, MYH1, MYH10, MYH11, MYH13, MYH15, MYH16, MYH2, MYH3, MYH4, MYH6, MYH7, MYH7B, MYH8, MYH9, MYO1A, MYO1B, MYO1C, MYO1D, MYO1E, MYO1F, MYO1G, MYO1H, MYO3A, MYO3B, MYO5A, MYO5B, MYO5C, MYO7A, MYO7B, MYO9A, MYO9B, MYO15A, MYO15B, MYO18A, MYO18B, MYL1, MYL3, MYL4, MYL6, MYL6B, MYL10, MYL12A, MYL12B, MYL2, MYL5, MYL7, MYL9, MYL11, TAFAZZIN, WWTR1, YAP1, MYLK, MYLK2, MYLK3, TWIST1, ITK, SLC22A3, HGF, IL6, SOS1, KAT2B, DDR1, DDR2

Caption: Effect of extracellular matrix (ECM) in promoting metastasis. ECM influences several hallmarks of cancer at different stages, including initiation and metastasis. With the increase in TGFβ, ECM molecules undergo remodeling, which leads to the stiffness of the ECM. Stiffens ECM binds to receptors, e.g., syndecans, DDRs, and integrins, located on the surface of tumor cells to induce intracellular pathways. Crosstalk between ECM ligands and integrins potentiates the Talin, which subsequently activates the focal adhesion kinase (FAK) to induce the adhesion complexes’ assembly, e.g., PI3K-Akt signaling pathway, which plays vital roles in the tumor cell proliferation, differentiation, migration, invasion, survival, and metastasis. Meanwhile, the crosstalk of integrin and growth factor receptors also activates the Rho GTPase. Rho GTPase consequently induces the ROCK, elevating the phosphorylation of MLCK and promoting actomyosin contraction. Furthermore, ECM ligand interaction with DDRs and syndecans induces cell migration and contraction by shortlisting numerous molecules, including myosin IIA. Additionally, ECM stiffness promotes the adhesion signaling integrin clustering and translocates Twist1 and YAP into the nucleus to induce EMT. Similarly, TGFβ encourages the level of Tenascin C in the CAFs, which is involved in cell invasion. These CAFs excrete HGFs to establish the niches in tumor cells. CAF, cancer-associated fibroblasts; TGFβ, transforming growth factor-β; ECM, extracellular matrix; HGF, hepatocyte growth factor; DDR, discoidin domain receptor; MMP, matrix metalloproteinase; FAK, focal adhesion kinase
Paper: Forces at play: exploring factors affecting the cancer metastasis. Farooq Riaz, et al. Front Immunol. 2024;15(NA). PMC10867181, F2
Pathway figure: Effect of extracellular matrix (ECM) in promoting metastasis
